EC 1.2.3.1: aldehyde oxidase (BRENDA) (part 1 of 10)
Reaction: an aldehyde + H2O + O2 = a carboxylate + H2O2
Class: Oxidoreductases > Acting on the aldehyde or oxo group of donors > With oxygen as acceptor
Synonyms: Aao4, AHO2, aldehyde oxidase 1, aldehyde oxidase 2, aldehyde oxidase 3, aldehyde oxidase 3-like 1, aldehyde oxidase 4, aldehyde-oxygen oxidoreductase, aldehyde:oxygen oxidoreductase, ALOD, AlOx, antennae-specific aldehyde oxidase, AO, AO-alpha, AO-beta, AO-delta, AO-gamma, AO-kappa, AO1, AO2, AO3, AO4, AOH, AOH1, AOH2, AOH3, AOMM, AOR, AOX, AOX1, AOX2, AOX3, AOX4, AtraAOX2, EC 1.2.3.11, FOD, formate oxidase, IAO1, mAOX3, mouse liver aldehyde oxidase 3, quinoline oxidase, Retinal oxidase, retinene oxidase
BRENDA pathways: tryptophan metabolism
KEGG pathways: Biosynthesis of secondary metabolites; Carotenoid biosynthesis; Drug metabolism - cytochrome P450; Microbial metabolism in diverse environments; Nicotinate and nicotinamide metabolism; Purine metabolism; Retinol metabolism; Tryptophan metabolism; Tyrosine metabolism; Valine, leucine and isoleucine degradation; Vitamin B6 metabolism
MetaCyc pathways: L-tryptophan degradation VI (via tryptamine); abscisic acid biosynthesis; caffeine degradation III (bacteria, via demethylation); indole-3-acetate biosynthesis VI (bacteria); theophylline degradation

Protein in Mus musculus: studied in [Kishore 1980, Yoshihara 1997, Tatsumi 1987, Kitamura 1984a, Stanulovic 1971, Huang 1999, Al-Salmy 2002, Kurosaki 2004, Klecker 2006, Yang 2005, Weigert 2008, Kadam 2008, Mahro 2011, Zhang 2018]; Aox1 (O54754) [Kurosaki 1999, Schumann 2009]; CD-1 mouse; DBA/2 mouse [Vila 2004]; enzyme isoform AOX1 gene and its homologue AOH1 are inducible by 2,3,7,8-tetrachlorodibenzo-p-dioxin. Transcriptional induction through aryl hydrocarbon receptor pathway [Rivera 2005]; Aox1 (O54754), Aox2 (Q5SGK3), Aox3 (Q6V956), MT3495 (Q8VJ15) (DBA/2, CBA/2 C57Bl/6J and CD1 mice; Aox1 (O54754): DBA/2, CBA/2 C57Bl/6J and CD1 mice; Aox2 (Q5SGK3): DBA/2, CBA/2 C57Bl/6J and CD1 mice; Aox3 (Q6V956): DBA/2, CBA/2 C57Bl/6J and CD1 mice; MT3495 (Q8VJ15): DBA/2, CBA/2 C57Bl/6J and CD1 mice) [Garattini 2008]; Aox3 (G3X982) [Coelho 2012]; Aox4 (Q148T8), Aox2 (Q5SGK3), Aox1 (Q8R387), Aox3 (Q8VI15) [Cerqueira 2015]; Aox3 (G3X982) (isoform Aox3) [Mahro 2013]; Aox3 (G3X982), Aox1 (O54754), Aox4 (Q3TYQ9), Aox2 (Q5SGK3) (Aox3 (G3X982): isoform Aox3; Aox1 (O54754): isoform AOX1; Aox4 (Q3TYQ9): isoform AOX4; Aox2 (Q5SGK3): isoform AOX2) [Kuecuekgoeze 2017, Kuecuekgoeze 2018]
Reaction and mechanism in Mus musculus: an aldehyde + H2O + O2 = a carboxylate + H2O2 (base catalyzed mechanism. Residue E1265 acts as an active site base that abstracts a proton from the Mo-OH group, which in turn undertakes a nucleophilic attack on the substrate benzaldehyde. After hydride transfer to the Mo= S group, the initial intermediate breaks down, with the transient formation of a paramagnetic MoV species, followed by displacement of product by a water molecule to return to the starting LMoVIOS(OH) state. The roles of residues Met884 and Val806 are stabilization of substrate binding) [Schumann 2009]
Natural substrates and products in Mus musculus: retinal + O2 + H2O -> retinoate + H2O2 [Kishore 1980, Huang 1999]; enzyme plays an important role in the biotransformation of drugs and xenobiotics, e.g. antiviral, antimalarial and antitumour compounds and nicotine [Kurosaki 1999]
Substrates and products in Mus musculus: phenanthridine + H2O + O2 -> 6-phenanthridone + H2O2 [Kurosaki 1999, Mahro 2013]; 2-hydroxypyrimidine + H2O + O2 -> uracil + H2O2 [Yoshihara 1997]; benzaldehyde + H2O + O2 -> benzoic acid + H2O2 [Yoshihara 1997]; N-[(2-dimethylamino)ethyl] acridine-4-carboxamide + H2O + O2 -> N-[(2-dimethylamino)ethyl] acridine-4-carboxamide-9(10H)-acridone + H2O2 [Yoshihara 1997]; acetophenone oxime + H2O + 2-hydroxypyrimidine -> acetophenone + NH3 [Tatsumi 1987]; electron donor + nicotinamide N-oxide -> nicotinamide + electron acceptor (2-hydroxypyrimidine as electron acceptor) [Kitamura 1984a]; N1-methylnicotinamide + H2O + O2 -> N1-methyl-2-pyridone-5-carboxamide + N1-methyl-4-pyridone-3-carboxamide + H2O2 [Stanulovic 1971, Kuecuekgoeze 2017]; pyridoxal + H2O + O2 -> 4-pyridoxic acid + H2O2 [Stanulovic 1971, Garattini 2008]; 4-(dimethylamino)cinnamaldehyde + O2 + H2O -> 4-(dimethylamine)cinnamate + H2O2 (typical substrate spectrum of aldehyde oxidase) [Huang 1999]; benzaldehyde + H2O + O2 -> benzoate + H2O2 [Al-Salmy 2002, Schumann 2009, Kuecuekgoeze 2018]; N-[2-(dimethylamino)ethyl]acridine-4-carboxamide + H2O + O2 -> N-[2-(dimethylamino)ethyl]acridine-4-carboxamide-9-(10H)-acridone + H2O2 (antitumor drug) [Al-Salmy 2002]; 2-hydroxypyrimidine + O2 + H2O -> ? [Kurosaki 2004]; benzaldehyde + O2 + H2O -> benzoate + H2O2 [Kurosaki 2004, Vila 2004]; octylaldehyde + O2 + H2O -> octanoate + H2O2 [Kurosaki 2004]; phthalazine + O2 + H2O -> 1-phthalazinone + H2O2 [Kurosaki 2004]; retinaldehyde + O2 + H2O -> retinoic acid + H2O2 [Kurosaki 2004, Schumann 2009]; 2-hydroxypyrimidine + ferricyanide -> ? [Vila 2004]; acetaldehyde + 2 ferricyanide + H2O -> acetate + 2 ferrocyanide + 2 H+ [Vila 2004]; benzaldehyde + 2 ferricyanide + H2O -> benzoate + 2 ferrocyanide + 2 H+ [Vila 2004, Kadam 2008, Mahro 2011]; butanal + 2 ferricyanide + H2O -> butanoate + 2 ferrocyanide + 2 H+ [Vila 2004, Mahro 2011]; phthalazine + ferricyanide -> 1-phthalazinone + ferrocyanide [Vila 2004]; phthalazine + ferricyanide -> ? [Vila 2004]; retinalaldehyde + O2 + H2O -> retinoic acid + H2O2 [Vila 2004, Kuecuekgoeze 2017]; zebularine + H2O + O2 -> uridine + H2O2 (product: major catabolic route for oral antitumor agent zebularine) [Klecker 2006]; all-trans-retinal + O2 + H2O -> all-trans-retinoate + H2O2 [Yang 2005]; acetaldehyde + H2O + O2 -> acetate + H2O2 (is a poor substrate of AOH1) [Garattini 2008]; acetaldehyde + H2O + O2 -> acetate + H2O2 (is a poor substrate of AOX1) [Garattini 2008]
Substrates and products in Mus musculus: all-trans retinaldehyde + H2O + O2 -> all-trans retinoic acid + H2O2 [Garattini 2008]; all-trans retinaldehyde + H2O + O2 -> all-trans retinoic acid + H2O2 (AOH1 from the liver of CD1 mice is capable of oxidizing all-trans retinaldehyde) [Garattini 2008]; all-trans retinaldehyde + H2O + O2 -> all-trans retinoic acid + H2O2 (AOH2 from the mouse Harderian gland and AOH3 from the mouse Bowman's gland are all capable of oxidizing all-trans retinaldehyde with equal efficiency) [Garattini 2008]; pyridoxal is not recognized by mouse AOH2 [Garattini 2008]; acetaldehyde + H2O + O2 -> acetic acid + H2O2 [Schumann 2009, Kuecuekgoeze 2018]; no substrate: xanthine, hypoxanthine [Schumann 2009]; phthalazine + H2O + O2 -> ? + H2O2 [Schumann 2009]; 2-hydroxypyrimidine + H2O + ferricyanide + O2 -> ? [Mahro 2011]; benzaldehyde + 2,6-dichlorophenol indophenol -> ? (natural electron acceptor of enzyme is molecular oxygen, DCPIP i.e., 2,6-dichlorophenol indophenol) [Coelho 2012]; N1-methylnicotinamide + 2,6-dichlorophenol indophenol -> ? (natural electron acceptor of enzyme is molecular oxygen, DCPIP i.e., 2,6-dichlorophenol indophenol) [Coelho 2012]; phenanthridine + H2O + O2 -> ? [Coelho 2012]; phthalazine + 2,6-dichlorophenol indophenol -> ? (natural electron acceptor of enzyme is molecular oxygen, DCPIP i.e., 2,6-dichlorophenol indophenol) [Coelho 2012]; allopurinol + H2O + 2,6-dichlorophenolindophenol -> ? + reduced 2,6-dichlorophenolindophenol [Mahro 2013]; benzaldehyde + H2O + 2,6-dichlorophenolindophenol -> benzoate + reduced 2,6-dichlorophenolindophenol [Mahro 2013]; N1-methyl-nicotineamide + H2O + 2,6-dichlorophenolindophenol -> ? + reduced 2,6-dichlorophenolindophenol [Mahro 2013]; phthalazine + H2O + 2,6-dichlorophenol indophenol -> ? + reduced 2,6-dichlorophenolindophenol [Mahro 2013]; 4-(dimethylamino)cinnamaldehyde + H2O + O2 -> 4-(dimethylamino)cinnamic acid + H2O2 [Kuecuekgoeze 2017]; no substrate for isoform AOX2: pyridoxal [Kuecuekgoeze 2017]; no substrate for isoform AOX3: pyridoxal [Kuecuekgoeze 2017]; no substrates for isoform AOX1: N1-methylnicotinamide, pyridoxal [Kuecuekgoeze 2017]; no substrates for isoform AOX4: N1-methylnicotinamide, pyridoxal [Kuecuekgoeze 2017]; salicylaldehyde + H2O + O2 -> salicylic acid + H2O2 [Kuecuekgoeze 2017, Kuecuekgoeze 2018]; vanillin + H2O + O2 -> vanillic acid + H2O2 [Kuecuekgoeze 2017, Kuecuekgoeze 2018]; 2-[(6-[[6-(1-methyl-1H-pyrazol-4-yl)[1,2,4]triazolo[4,3-a]pyridin-3-yl]sulfanyl]quinolin-3-yl)amino]ethan-1-ol + H2O + O2 -> ? + H2O2 [Zhang 2018]
Substrates and products in Mus musculus: 6-[[6-(1-methyl-1H-pyrazol-4-yl)[1,2,4]triazolo[4,3-a]pyridin-3-yl]sulfanyl]-N-(oxetan-3-yl)quinolin-3-amine + H2O + O2 -> ? + H2O2 [Zhang 2018]; 6-[[6-(1-methyl-1H-pyrazol-4-yl)[1,2,4]triazolo[4,3-a]pyridin-3-yl]sulfanyl]-N-(oxolan-3-yl)quinolin-3-amine + H2O + O2 -> ? + H2O2 [Zhang 2018]; 6-[[6-(1-methyl-1H-pyrazol-4-yl)[1,2,4]triazolo[4,3-a]pyridin-3-yl]sulfanyl]-N-[(oxolan-3-yl)methyl]quinolin-3-amine + H2O + O2 -> ? + H2O2 [Zhang 2018]; 6-[[6-(1-methyl-1H-pyrazol-4-yl)[1,2,4]triazolo[4,3-a]pyridin-3-yl]sulfanyl]quinoline + H2O + O2 -> ? + H2O2 [Zhang 2018]; 2,4-dihydroxybenzaldehyde + H2O + O2 -> 2,4-dihydroxybenzoate + H2O2 [Kuecuekgoeze 2018]; 2-methoxybenzaldehyde + H2O + O2 -> 2-methoxybenzoate + H2O2 [Kuecuekgoeze 2018]; 3-methoxybenzaldehyde + H2O + O2 -> 3-methoxybenzoate + H2O2 [Kuecuekgoeze 2018]; 4-(dimethylamino)cinnamaldehyde + O2 + H2O -> 4-(dimethylamine)cinnamate + H2O2 [Kuecuekgoeze 2018]; 4-hydroxybenzaldehyde + H2O + O2 -> 4-hydroxybenzoate + H2O2 [Kuecuekgoeze 2018]; 4-methoxybenzaldehyde + H2O + O2 -> 4-methoxybenzoate + H2O2 [Kuecuekgoeze 2018]; 4-nitrobenzaldehyde + H2O + O2 -> 4-nitrobenzoate + H2O2 [Kuecuekgoeze 2018]; butanal + H2O + O2 -> butanoic acid + H2O2 [Kuecuekgoeze 2018]; cinnamaldehyde + H2O + O2 -> cinnamic acid + H2O2 [Kuecuekgoeze 2018]; crotonaldehyde + H2O + O2 -> crotonate + H2O2 [Kuecuekgoeze 2018]; ethyl vanillin + H2O + O2 -> ethyl vanillic acid + H2O2 [Kuecuekgoeze 2018]; heptanal + H2O + O2 -> heptanoic acid + H2O2 [Kuecuekgoeze 2018]; hexanal + H2O + O2 -> hexanoic acid + H2O2 [Kuecuekgoeze 2018]; octanal + H2O + O2 -> octanoic acid + H2O2 [Kuecuekgoeze 2018]; pentanal + H2O + O2 -> pentanoic acid + H2O2 [Kuecuekgoeze 2018]; phenanthridine + H2O + O2 -> phenanthridinone + H2O2 [Kuecuekgoeze 2018]; phenylacetaldehyde + H2O + O2 -> phenylacetic acid + H2O2 [Kuecuekgoeze 2018]; phenylpropionaldehyde + H2O + O2 -> phenylpropionic acid + H2O2 [Kuecuekgoeze 2018]; phthalazine + H2O + O2 -> 1-phthalazinone + H2O2 [Kuecuekgoeze 2018]; propionaldehyde + H2O + O2 -> propionic acid + H2O2 [Kuecuekgoeze 2018]; purine + O2 + H2O -> ? + H2O2 [Kuecuekgoeze 2018]
Cofactors in Mus musculus: FAD [Kurosaki 1999, Yoshihara 1997, Mahro 2011, Coelho 2012]; molybdopterin [Kurosaki 1999, Yoshihara 1997]; molybdenum cofactor (i.e. MoCo) [Mahro 2011]; [2Fe-2S]-center (two distinct ones) [Mahro 2011]; iron-sulfur centre (two centers, FeSI and FeSII) [Coelho 2012]; molybdenum cofactor [Coelho 2012]; [2Fe-2S]-center (contains two [2Fe2S] clusters) [Mahro 2013]; molybdenum cofactor (purified enzyme displays molybdenum saturation levels around 40%) [Kuecuekgoeze 2017]; molybdenum cofactor (purified enzyme displays molybdenum saturation levels around 50%) [Kuecuekgoeze 2017]; [2Fe-2S]-center (purified enzyme displays iron saturation levels around 60%) [Kuecuekgoeze 2017]
Metals and ions in Mus musculus: Fe2+ (2 Fe/S iron centres) [Kurosaki 1999]; Mo5+ [Kurosaki 1999, Yoshihara 1997]; Fe2+ [Yoshihara 1997]; Molybdenum [Mahro 2013]
Activators (+) in Mus musculus: FAD (slight stimulation) [Kishore 1980]; NAD+ (slight stimulation) [Kishore 1980]; dioxin (induces AOX1 in mouse hepatoma cells) [Garattini 2008]; phenethyl isothiocyanate (induces AOX1 transcript through a transcriptional mechanism) [Garattini 2008]; testosterone (significantly increases activity in castrated males and normal female mice) [Garattini 2008]
Inhibitors (-) in Mus musculus: Amytal (48% inhibition at 0.2 mM) [Yoshihara 1997]; benzamidine (75% inhibition at 0.1 mM) [Yoshihara 1997]; beta-estradiol (51% inhibition at 0.004 mM) [Yoshihara 1997]; menadione (slight inhibition at 0.005 mM) [Yoshihara 1997]; norharman (slight inhibition at 0.02 mM) [Yoshihara 1997]; Quinacrine (45% inhibition at 0.002 mM) [Yoshihara 1997]; SKF 525-A (60% inhibition at 0.05 mM) [Yoshihara 1997]; menadione (0.006 mM, 0.0042 mM, 0.0026 mM, 0.001 mM, 0.0014 mM and 0.0008 mM, 50% inhibition of N-[2-(dimethylamino)ethyl]acridine-4-carboxamide oxidation in male swiss CD mouse, CB57BI/6J, female swiss CD mouse, nude mouse, nude mouse tumor bearing and C129/C57 muse, respectively) [Al-Salmy 2002]; benzamidine (1 mM, 58% inhibition) [Vila 2004]; menadione (0.005 mM, 74% inhibition; 0.005 mM, 87% inhibition) [Vila 2004]; norharmane (0.02 mM, 87% inhibition) [Vila 2004]; 5-benzylacyclouridine (50% inhibition at about 0.8 mM) [Klecker 2006]; raloxifene (50% inhibition at about 500 nM) [Klecker 2006]; tungstate [Rivera 2005]; aspartate (neonatal pretreatment, which reduces circulating growth hormone levels, decreases male aldehyde oxidase activity to female levels; neonatal pretreatment, which reduces circulating growth hormone levels, decreases male aldehyde oxidase activity to female levels; neonatal pretreatment, which reduces circulating growth hormone levels, decreases male aldehyde oxidase activity to female levels; neonatal pretreatment, which reduces circulating growth hormone levels, decreases male aldehyde oxidase activity to female levels; neonatal pretreatment, which reduces circulating growth hormone levels, decreases male aldehyde oxidase activity to female levels) [Garattini 2008]; beta-carboline (a far better inhibitor of mouse AOH1 than AOX1; a far better inhibitor of mouse AOH1 than AOX1) [Garattini 2008]; estrogen (reduces liver aldehyde oxidase activity of male animals; reduces liver aldehyde oxidase activity of male animals; reduces liver aldehyde oxidase activity of male animals; reduces liver aldehyde oxidase activity of male animals; reduces liver aldehyde oxidase activity of male animals) [Garattini 2008]; glutamate (neonatal pretreatment, which reduces circulating growth hormone levels, decreases male aldehyde oxidase activity to female levels; neonatal pretreatment, which reduces circulating growth hormone levels, decreases male aldehyde oxidase activity to female levels; neonatal pretreatment, which reduces circulating growth hormone levels, decreases male aldehyde oxidase activity to female levels; neonatal pretreatment, which reduces circulating growth hormone levels, decreases male aldehyde oxidase activity to female levels; neonatal pretreatment, which reduces circulating growth hormone levels, decreases male aldehyde oxidase activity to female levels) [Garattini 2008]
Inhibitors (-) in Mus musculus: activity is significantly reduced by castration of adult males. Hypophysectomy markedly decreases hepatic activity in male and to a lesser extent in female mice; activity is significantly reduced by castration of adult males. Hypophysectomy markedly decreases hepatic activity in male and to a lesser extent in female mice; activity is significantly reduced by castration of adult males. Hypophysectomy markedly decreases hepatic activity in male and to a lesser extent in female mice; activity is significantly reduced by castration of adult males. Hypophysectomy markedly decreases hepatic activity in male and to a lesser extent in female mice; activity is significantly reduced by castration of adult males. Hypophysectomy markedly decreases hepatic activity in male and to a lesser extent in female mice [Garattini 2008]; fenofibrate (in mature adipocytes, enzyme expression is reduced in presence of 50 microM fenofibrate) [Weigert 2008]; palmitic acid (enzyme expression is reduced in 3T3-L1 cells differentiated in presence of 400 microM palmitic acid) [Weigert 2008]; benzamidine [Coelho 2012]; menadione [Coelho 2012]; norharmane [Coelho 2012]; raloxifene [Coelho 2012]
Ki in Mus musculus: 0.0007 mM for norharmane (25°C, pH 7.4) [Vila 2004]; 0.00125 mM for menadione (uncompetitive inhibition of phthalazine-2,6-dichlorophenol indophenol reaction, pH 8.0, 37°C) [Coelho 2012]; 0.0122 mM for raloxifene (competitive inhibition of phthalazine-2,6-dichlorophenol indophenol reaction, pH 8.0, 37°C) [Coelho 2012]; 0.018 mM for norharmane (competitive inhibition of phthalazine-2,6-dichlorophenol indophenol reaction, pH 8.0, 37°C) [Coelho 2012]; 0.0225 mM for benzamidine (competitive inhibition of phthalazine-2,6-dichlorophenol indophenol reaction, pH 8.0, 37°C) [Coelho 2012]; 0.0591 mM for raloxifene (uncompetitive inhibition of phthalazine-2,6-dichlorophenol indophenol reaction, pH 8.0, 37°C) [Coelho 2012]
KM in Mus musculus: 0.163 mM for retinal [Kishore 1980]; 0.011 mM for N-[(2-dimethylamino)ethyl] acridine-4-carboxamide (female enzyme treated with testosterone propionate) [Yoshihara 1997]; 0.012 mM for N-[(2-dimethylamino)ethyl] acridine-4-carboxamide (male enzyme) [Yoshihara 1997]; 0.039 mM for benzaldehyde (female enzyme treated with testosterone propionate) [Yoshihara 1997]; 0.04 mM for benzaldehyde (male enzyme) [Yoshihara 1997]; 0.049 mM for N-[(2-dimethylamino)ethyl] acridine-4-carboxamide (female enzyme) [Yoshihara 1997]; 0.115 mM for benzaldehyde (female enzyme) [Yoshihara 1997]; 8.3 mM for 2-hydroxypyrimidine (male enzyme) [Yoshihara 1997]; 14.7 mM for 2-hydroxypyrimidine (female enzyme) [Yoshihara 1997]; 0.0038 mM for retinal [Huang 1999]; 0.0029 mM for N-[2-(Dimethylamino)ethyl]acridine-4-carboxamide (37°C, pH 7.8, strain c129/C57) [Al-Salmy 2002]; 0.0055 mM for N-[2-(Dimethylamino)ethyl]acridine-4-carboxamide (37°C, pH 7.8, nude mouse tumor bearing) [Al-Salmy 2002]; 0.0074 mM for N-[2-(Dimethylamino)ethyl]acridine-4-carboxamide (37°C, pH 7.8, nude mouse) [Al-Salmy 2002]; 0.027 mM for N-[2-(Dimethylamino)ethyl]acridine-4-carboxamide (37°C, pH 7.8, female swiss CD) [Al-Salmy 2002]; 0.03 mM for N-[2-(Dimethylamino)ethyl]acridine-4-carboxamide (37°C, pH 7.8, male swiss CD) [Al-Salmy 2002]; 0.05 mM for N-[2-(Dimethylamino)ethyl]acridine-4-carboxamide (37°C, pH 7.8, strain CB57BI/6J) [Al-Salmy 2002]; 0.004 mM for benzaldehyde (25°C, pH 7.4) [Vila 2004]; 0.008 mM for Butyraldehyde (25°C, pH 7.4) [Vila 2004]; 0.012 mM for benzaldehyde (25°C, pH 7.4) [Vila 2004]; 0.021 mM for Butyraldehyde (25°C, pH 7.4) [Vila 2004]; 0.03 mM for retinalaldehyde (25°C, pH 7.4) [Vila 2004]; 0.06 mM for 2-hydroxypyrimidine (25°C, pH 7.4) [Vila 2004]; 0.07 mM for retinalaldehyde (25°C, pH 7.4) [Vila 2004]; 0.17 mM for 2-hydroxypyrimidine (25°C, pH 7.4) [Vila 2004]; 0.8 mM for acetaldehyde (25°C, pH 7.4) [Vila 2004]; 0.82 mM for acetaldehyde (25°C, pH 7.4) [Vila 2004]; 0.027 mM for zebularine (female, pH 7.5, 37°C) [Klecker 2006]; 0.102 mM for zebularine (male, pH 7.5, 37°C) [Klecker 2006]; 0.031 mM for all-trans retinaldehyde [Garattini 2008]; 0.07 mM for all-trans retinaldehyde [Garattini 2008]; 0.0075 mM for retinaldehyde (mutant M884R, 30°C, pH 7.4) [Schumann 2009]; 0.0114 mM for Phthalazine (wild-type, 30°C, pH 7.4) [Schumann 2009]; 0.0222 mM for retinaldehyde (mutant V806E, 30°C, pH 7.4) [Schumann 2009]; 0.0285 mM for Phthalazine (mutant V806E, 30°C, pH 7.4) [Schumann 2009]
KM in Mus musculus: 0.0558 mM for retinaldehyde (wild-type, 30°C, pH 7.4) [Schumann 2009]; 0.0977 mM for benzaldehyde (wild-type, 30°C, pH 7.4) [Schumann 2009]; 0.5199 mM for acetaldehyde (wild-type, 30°C, pH 7.4) [Schumann 2009]; 0.6345 mM for benzaldehyde (mutant V806E, 30°C, pH 7.4) [Schumann 2009]; 7.13 mM for benzaldehyde (mutant M884R, 30°C, pH 7.4) [Schumann 2009]; 52.9 mM for acetaldehyde (mutant V806E, 30°C, pH 7.4) [Schumann 2009]; 0.013 mM for benzaldehyde (apparent Km-value of native mAOX3, pH 7.4, 25°C) [Mahro 2011]; 0.02 mM for benzaldehyde (apparent Km-value of recombinant mAOX3, pH 7.4, 25°C) [Mahro 2011]; 0.026 mM for Butanal (apparent Km-value of recombinant mAOX3, pH 7.4, 25°C) [Mahro 2011]; 0.029 mM for Butanal (apparent Km-value of native mAOX3, pH 7.4, 25°C) [Mahro 2011]; 0.097 mM for 2-hydroxypyrimidine (apparent Km-value of recombinant mAOX3, pH 7.4, 25°C) [Mahro 2011]; 0.173 mM for 2-hydroxypyrimidine (apparent Km-value of native mAOX3, pH 7.4, 25°C) [Mahro 2011]; further kinetic parameters of phthalazine-DCPIP reaction in the absence or presence of the inhibitors benzamidine, menadione, norharmane, and raloxifene available in the publication [Coelho 2012]; 0.0011 mM for Phthalazine (K889H mutant, pH 8.0, 37°C) [Coelho 2012]; 0.0014 mM for Phthalazine (mAOX3 wild type, pH 8.0, 37°C) [Coelho 2012]; 0.0023 mM for benzaldehyde (K889H mutant, pH 8.0, 37°C) [Coelho 2012]; 0.0025 mM for benzaldehyde (mAOX3 wild type, pH 8.0, 37°C) [Coelho 2012]; 0.0027 mM for Phthalazine (A807V mutant, pH 8.0, 37°C) [Coelho 2012]; 0.0029 mM for benzaldehyde (A807V mutant, pH 8.0, 37°C) [Coelho 2012]; 0.0029 mM for Phthalazine (A807V/Y885M double mutant, pH 8.0, 37°C) [Coelho 2012]; 0.0032 mM for Phthalazine (Y885M mutant, pH 8.0, 37°C) [Coelho 2012]; 0.0046 mM for benzaldehyde (A807V/Y885M double mutant, pH 8.0, 37°C) [Coelho 2012]; 0.0063 mM for benzaldehyde (Y885M mutant, pH 8.0, 37°C) [Coelho 2012]; 0.0118 mM for phenanthridine (A807V/Y885M double mutant, pH 8.0, 37°C) [Coelho 2012]; 0.0161 mM for phenanthridine (K889H mutant, pH 8.0, 37°C) [Coelho 2012]; 0.0255 mM for N1-methylnicotinamide (K889H mutant, pH 8.0, 37°C) [Coelho 2012]; 0.0323 mM for phenanthridine (mAOX3 wild type, pH 8.0, 37°C) [Coelho 2012]; 0.0334 mM for phenanthridine (Y885M mutant, pH 8.0, 37°C) [Coelho 2012]; 0.0359 mM for N1-methylnicotinamide (A807V/Y885M double mutant, pH 8.0, 37°C) [Coelho 2012]; 0.0827 mM for N1-methylnicotinamide (Y885M mutant, pH 8.0, 37°C) [Coelho 2012]; 0.0863 mM for benzaldehyde (E1266Q mutant, pH 8.0, 37°C) [Coelho 2012]
KM in Mus musculus: 0.1234 mM for N1-methylnicotinamide (A807V mutant, pH 8.0, 37°C) [Coelho 2012]; 0.1285 mM for N1-methylnicotinamide (mAOX3 wild type, pH 8.0, 37°C) [Coelho 2012]; 0.1495 mM for phenanthridine (A807V mutant, pH 8.0, 37°C) [Coelho 2012]; 0.0014 mM for Phthalazine (wild-type, pH 8.0,37°C) [Mahro 2013]; 0.0022 mM for benzaldehyde (mutant P1015A, pH 8.0,37°C) [Mahro 2013]; 0.0025 mM for benzaldehyde (wild-type, pH 8.0,37°C) [Mahro 2013]; 0.0026 mM for Phthalazine (mutant P1015A, pH 8.0,37°C) [Mahro 2013]; 0.0033 mM for benzaldehyde (mutant P1015G, pH 8.0,37°C) [Mahro 2013]; 0.009 mM for Phthalazine (mutant F1014I, pH 8.0,37°C) [Mahro 2013]; 0.0103 mM for Phthalazine (mutant P1015G, pH 8.0,37°C) [Mahro 2013]; 0.0125 mM for Phthalazine (mutant F1014V, pH 8.0,37°C) [Mahro 2013]; 0.0215 mM for benzaldehyde (mutant F1014V, pH 8.0,37°C) [Mahro 2013]; 0.0227 mM for benzaldehyde (mutant F1014I, pH 8.0,37°C) [Mahro 2013]; 0.032 mM for phenanthridine (wild-type, pH 8.0,37°C) [Mahro 2013]; 0.047 mM for phenanthridine (mutant P1015G, pH 8.0,37°C) [Mahro 2013]; 0.073 mM for phenanthridine (mutant F1014I, pH 8.0,37°C) [Mahro 2013]; 0.087 mM for N1-methyl-nicotineamide (mutant P1015A, pH 8.0,37°C) [Mahro 2013]; 0.089 mM for N1-methyl-nicotineamide (mutant P1015G, pH 8.0,37°C) [Mahro 2013]; 0.099 mM for phenanthridine (mutant P1015A, pH 8.0,37°C) [Mahro 2013]; 0.128 mM for N1-methyl-nicotineamide (wild-type, pH 8.0,37°C) [Mahro 2013]; 0.133 mM for allopurinol (mutant F776K/A807E/D878L/L881S/Y885R/K889H/P1015T/Y1019L, pH 8.0,37°C) [Mahro 2013]; 0.385 mM for phenanthridine (mutant F1014V, pH 8.0,37°C) [Mahro 2013]; 0.426 mM for allopurinol (mutant P1015G, pH 8.0,37°C) [Mahro 2013]; 0.482 mM for N1-methyl-nicotineamide (mutant F1014V, pH 8.0,37°C) [Mahro 2013]; 0.527 mM for allopurinol (mutant P1015A, pH 8.0,37°C) [Mahro 2013]; 0.733 mM for Phthalazine (mutant F776K/A807E/D878L/L881S/Y885R/K889H/P1015T/Y1019L, pH 8.0,37°C) [Mahro 2013]; 1.595 mM for allopurinol (wild-type, pH 8.0,37°C) [Mahro 2013]; 2.21 mM for benzaldehyde (mutant F776K/A807E/D878L/L881S/Y885R/P1015T/Y1019L, pH 8.0,37°C) [Mahro 2013]; 2.93 mM for allopurinol (mutant F776K/A807E/D878L/L881S/Y885R/K889H/P1015T/Y1019L, pH 8.0,37°C) [Mahro 2013]; 3.86 mM for allopurinol (mutant F1014V, pH 8.0,37°C) [Mahro 2013]; 0.0004 mM for 4-(dimethylamino)cinnamaldehyde (pH 8, 37°C) [Kuecuekgoeze 2017, Kuecuekgoeze 2018]; 0.0005 mM for 4-(dimethylamino)cinnamaldehyde (pH 8, 37°C) [Kuecuekgoeze 2017, Kuecuekgoeze 2018]
KM in Mus musculus: 0.0008 mM for 4-(dimethylamino)cinnamaldehyde (pH 8, 37°C) [Kuecuekgoeze 2017]; 0.0023 mM for Vanillin (pH 8, 37°C) [Kuecuekgoeze 2017, Kuecuekgoeze 2018]; 0.0033 mM for 4-(dimethylamino)cinnamaldehyde (pH 8, 37°C) [Kuecuekgoeze 2017, Kuecuekgoeze 2018]; 0.0035 mM for Salicylaldehyde (pH 8, 37°C) [Kuecuekgoeze 2017, Kuecuekgoeze 2018]; 0.0046 mM for Vanillin (pH 8, 37°C) [Kuecuekgoeze 2017, Kuecuekgoeze 2018]; 0.0054 mM for Vanillin (pH 8, 37°C) [Kuecuekgoeze 2017]; 0.0094 mM for N1-methylnicotinamide (pH 8, 37°C) [Kuecuekgoeze 2017]; 0.0126 mM for retinalaldehyde (pH 8, 37°C) [Kuecuekgoeze 2017]; 0.0132 mM for Salicylaldehyde (pH 8, 37°C) [Kuecuekgoeze 2017]; 0.0165 mM for retinalaldehyde (pH 8, 37°C) [Kuecuekgoeze 2017]; 0.0211 mM for Salicylaldehyde (pH 8, 37°C) [Kuecuekgoeze 2017, Kuecuekgoeze 2018]; 0.0264 mM for retinalaldehyde (pH 8, 37°C) [Kuecuekgoeze 2017]; 0.0279 mM for N1-methylnicotinamide (pH 8, 37°C) [Kuecuekgoeze 2017]; 0.0321 mM for retinalaldehyde (pH 8, 37°C) [Kuecuekgoeze 2017]; 0.0896 mM for Salicylaldehyde (pH 8, 37°C) [Kuecuekgoeze 2017, Kuecuekgoeze 2018]; 0.104 mM for Vanillin (pH 8, 37°C) [Kuecuekgoeze 2017, Kuecuekgoeze 2018]; 0.001 mM for 6-[[6-(1-methyl-1H-pyrazol-4-yl)[1,2,4]triazolo[4,3-a]pyridin-3-yl]sulfanyl]-N-(oxolan-3-yl)quinolin-3-amine (liver cytosol, pH not specified in the publication, temperature not specified in the publication) [Zhang 2018]; 0.0017 mM for 6-[[6-(1-methyl-1H-pyrazol-4-yl)[1,2,4]triazolo[4,3-a]pyridin-3-yl]sulfanyl]-N-(oxetan-3-yl)quinolin-3-amine (liver cytosol, pH not specified in the publication, temperature not specified in the publication) [Zhang 2018]; 0.0024 mM for 2-[(6-[[6-(1-methyl-1H-pyrazol-4-yl)[1,2,4]triazolo[4,3-a]pyridin-3-yl]sulfanyl]quinolin-3-yl)amino]ethan-1-ol (liver cytosol, pH not specified in the publication, temperature not specified in the publication) [Zhang 2018]; 0.0024 mM for 6-[[6-(1-methyl-1H-pyrazol-4-yl)[1,2,4]triazolo[4,3-a]pyridin-3-yl]sulfanyl]-N-[(oxolan-3-yl)methyl]quinolin-3-amine (liver cytosol, pH not specified in the publication, temperature not specified in the publication) [Zhang 2018]; 0.038 mM for 6-[[6-(1-methyl-1H-pyrazol-4-yl)[1,2,4]triazolo[4,3-a]pyridin-3-yl]sulfanyl]quinoline (liver cytosol, pH not specified in the publication, temperature not specified in the publication) [Zhang 2018]; 0.0006 mM for 2-Methoxybenzaldehyde (pH 8, 37°C) [Kuecuekgoeze 2018]; 0.0008 mM for benzaldehyde (pH 8, 37°C) [Kuecuekgoeze 2018]; 0.0008 mM for 4-(dimethylamino)cinnamaldehyde (wild-type, pH 8.0, 37°C) [Kuecuekgoeze 2018]
KM in Mus musculus: 0.0008 mM for benzaldehyde (mutant M1088V, pH 8.0, 37°C) [Kuecuekgoeze 2018]; 0.0011 mM for benzaldehyde (mutant I1018S, pH 8.0, 37°C) [Kuecuekgoeze 2018]; 0.0012 mM for 4-methoxybenzaldehyde (pH 8, 37°C) [Kuecuekgoeze 2018]; 0.0012 mM for cinnamaldehyde (pH 8, 37°C) [Kuecuekgoeze 2018]; 0.0013 mM for 4-nitrobenzaldehyde (wild-type, pH 8.0, 37°C) [Kuecuekgoeze 2018]; 0.0018 mM for Phthalazine (pH 8, 37°C) [Kuecuekgoeze 2018]; 0.0019 mM for 3-Methoxybenzaldehyde (pH 8, 37°C) [Kuecuekgoeze 2018]; 0.0019 mM for phenanthridine (pH 8, 37°C) [Kuecuekgoeze 2018]; 0.0019 mM for 4-hydroxybenzaldehyde (wild-type, pH 8.0, 37°C) [Kuecuekgoeze 2018]; 0.002 mM for Heptanal (wild-type, pH 8.0, 37°C) [Kuecuekgoeze 2018]; 0.0021 mM for Phthalazine (pH 8, 37°C) [Kuecuekgoeze 2018]; 0.0021 mM for 2,4-dihydroxybenzaldehyde (pH 8, 37°C) [Kuecuekgoeze 2018]; 0.0021 mM for benzaldehyde (mutant I1018K, pH 8.0, 37°C) [Kuecuekgoeze 2018]; 0.0022 mM for benzaldehyde (wild-type, pH 8.0, 37°C) [Kuecuekgoeze 2018]; 0.0025 mM for phenanthridine (pH 8, 37°C) [Kuecuekgoeze 2018]; 0.0026 mM for cinnamaldehyde (pH 8, 37°C) [Kuecuekgoeze 2018]; 0.0027 mM for 4-hydroxybenzaldehyde (pH 8, 37°C) [Kuecuekgoeze 2018]; 0.0027 mM for ethyl vanillin (pH 8, 37°C) [Kuecuekgoeze 2018]; 0.0028 mM for 4-hydroxybenzaldehyde (pH 8, 37°C) [Kuecuekgoeze 2018]; 0.0032 mM for 4-nitrobenzaldehyde (pH 8, 37°C) [Kuecuekgoeze 2018]; 0.0032 mM for octanal (pH 8, 37°C) [Kuecuekgoeze 2018]; 0.0032 mM for hexanal (wild-type, pH 8.0, 37°C) [Kuecuekgoeze 2018]; 0.0033 mM for Phthalazine (mutant M1088V, pH 8.0, 37°C) [Kuecuekgoeze 2018]; 0.0039 mM for Heptanal (pH 8, 37°C) [Kuecuekgoeze 2018]; 0.0041 mM for hexanal (pH 8, 37°C) [Kuecuekgoeze 2018]; 0.0051 mM for benzaldehyde (mutant V1016I, pH 8.0, 37°C) [Kuecuekgoeze 2018]; 0.0052 mM for benzaldehyde (pH 8, 37°C) [Kuecuekgoeze 2018]; 0.0054 mM for Vanillin (wild-type, pH 8.0, 37°C) [Kuecuekgoeze 2018]; 0.0064 mM for benzaldehyde (mutant M1088T, pH 8.0, 37°C) [Kuecuekgoeze 2018]; 0.0066 mM for 2-Methoxybenzaldehyde (pH 8, 37°C) [Kuecuekgoeze 2018]; 0.0071 mM for octanal (wild-type, pH 8.0, 37°C) [Kuecuekgoeze 2018]; 0.0077 mM for Phthalazine (mutant I1018K, pH 8.0, 37°C) [Kuecuekgoeze 2018]; 0.0081 mM for Salicylaldehyde (mutant I1018K, pH 8.0, 37°C) [Kuecuekgoeze 2018]; 0.0083 mM for Phthalazine (wild-type, pH 8.0, 37°C) [Kuecuekgoeze 2018]; 0.0084 mM for 3-Methoxybenzaldehyde (pH 8, 37°C) [Kuecuekgoeze 2018]; 0.0085 mM for Butanal (pH 8, 37°C) [Kuecuekgoeze 2018]
KM in Mus musculus: 0.0086 mM for Phthalazine (pH 8, 37°C) [Kuecuekgoeze 2018]; 0.0092 mM for Salicylaldehyde (mutant I1018S, pH 8.0, 37°C) [Kuecuekgoeze 2018]; 0.0094 mM for octanal (pH 8, 37°C) [Kuecuekgoeze 2018]; 0.0094 mM for Phthalazine (mutant M1088T, pH 8.0, 37°C) [Kuecuekgoeze 2018]; 0.0101 mM for cinnamaldehyde (pH 8, 37°C) [Kuecuekgoeze 2018]; 0.0103 mM for hexanal (pH 8, 37°C) [Kuecuekgoeze 2018]; 0.0105 mM for 4-nitrobenzaldehyde (pH 8, 37°C) [Kuecuekgoeze 2018]; 0.0106 mM for Phthalazine (mutant V1016I, pH 8.0, 37°C) [Kuecuekgoeze 2018]; 0.0108 mM for phenanthridine (pH 8, 37°C) [Kuecuekgoeze 2018]; 0.0111 mM for phenylpropionaldehyde (wild-type, pH 8.0, 37°C) [Kuecuekgoeze 2018]; 0.0118 mM for 4-methoxybenzaldehyde (pH 8, 37°C) [Kuecuekgoeze 2018]; 0.013 mM for Heptanal (pH 8, 37°C) [Kuecuekgoeze 2018]; 0.013 mM for Phthalazine (mutant V1016L, pH 8.0, 37°C) [Kuecuekgoeze 2018]; 0.0132 mM for Salicylaldehyde (wild-type, pH 8.0, 37°C) [Kuecuekgoeze 2018]; 0.0134 mM for pentanal (mutant I1018K, pH 8.0, 37°C) [Kuecuekgoeze 2018]; 0.0134 mM for pentanal (mutant I1018S, pH 8.0, 37°C) [Kuecuekgoeze 2018]; 0.0136 mM for Salicylaldehyde (mutant M1088V, pH 8.0, 37°C) [Kuecuekgoeze 2018]; 0.0145 mM for 2,4-dihydroxybenzaldehyde (pH 8, 37°C) [Kuecuekgoeze 2018]; 0.0148 mM for crotonaldehyde (wild-type, pH 8.0, 37°C) [Kuecuekgoeze 2018]; 0.0154 mM for ethyl vanillin (pH 8, 37°C) [Kuecuekgoeze 2018]; 0.0157 mM for pentanal (pH 8, 37°C) [Kuecuekgoeze 2018]; 0.0176 mM for 4-nitrobenzaldehyde (pH 8, 37°C) [Kuecuekgoeze 2018]; 0.0194 mM for 2-Methoxybenzaldehyde (pH 8, 37°C) [Kuecuekgoeze 2018]; 0.0195 mM for benzaldehyde (pH 8, 37°C) [Kuecuekgoeze 2018]; 0.0201 mM for 3-Methoxybenzaldehyde (pH 8, 37°C) [Kuecuekgoeze 2018]; 0.0234 mM for 4-methoxybenzaldehyde (pH 8, 37°C) [Kuecuekgoeze 2018]; 0.0238 mM for Salicylaldehyde (mutant M1088T, pH 8.0, 37°C) [Kuecuekgoeze 2018]; 0.0259 mM for ethyl vanillin (pH 8, 37°C) [Kuecuekgoeze 2018]; 0.0263 mM for 2,4-dihydroxybenzaldehyde (wild-type, pH 8.0, 37°C) [Kuecuekgoeze 2018]; 0.0284 mM for pentanal (mutant M1088V, pH 8.0, 37°C) [Kuecuekgoeze 2018]; 0.0287 mM for benzaldehyde (mutant V1016L, pH 8.0, 37°C) [Kuecuekgoeze 2018]; 0.0293 mM for pentanal (mutant V1016I, pH 8.0, 37°C) [Kuecuekgoeze 2018]; 0.0318 mM for phenylacetaldehyde (wild-type, pH 8.0, 37°C) [Kuecuekgoeze 2018]; 0.0346 mM for 4-hydroxybenzaldehyde (pH 8, 37°C) [Kuecuekgoeze 2018]; 0.0392 mM for hexanal (pH 8, 37°C) [Kuecuekgoeze 2018]; 0.0447 mM for Salicylaldehyde (mutant V1016I, pH 8.0, 37°C) [Kuecuekgoeze 2018]

References:
[Kishore 1980] Kishore, G.S.; Boutwell, R.K. Enzymatic oxidation and reduction of retinal by mouse epidermis (1980), Biochem. Biophys. Res. Commun., 94, 1381-1386.
[Kurosaki 1999] Kurosaki, M.; Demontis, S.; Barzago, M.M.; Garattini, E.; Terao, M. Molecular cloning of the cDNA coding for mouse aldehyde oxidase: tissue distribution and regulation in vivo by testosterone (1999), Biochem. J., 341, 71-80.
[Yoshihara 1997] Yoshihara, S.i.; Tatsumi, K. Purification and characterization of hepatic aldehyde oxidase in male and female mice (1997), Arch. Biochem. Biophys., 338, 29-34.
[Tatsumi 1987] Tatsumi, K.; Ishigai, M. Oxime-metabolizing activity of liver aldehyde oxidase (1987), Arch. Biochem. Biophys., 253, 413-418.
[Kitamura 1984a] Kitamura, S.; Tatsumi, K. Involvement of liver aldehyde oxidase in the reduction of nicotinamide N-oxide (1984), Biochem. Biophys. Res. Commun., 120, 602-606.
[Stanulovic 1971] Stanulovic, M.; Chaykin, S. Aldehyde oxidase: catalysis of the oxidation of N 1 -methylnicotinamide and pyridoxal (1971), Arch. Biochem. Biophys., 145, 27-34.
[Huang 1999] Huang, D.Y.; Furukawa, A.; Ichikawa, Y. Molecular cloning of retinal oxidase/aldehyde oxidase cDNAs from rabbit and mouse livers and functional expression of recombinant mouse retinal oxidase cDNA in E. coli (1999), Arch. Biochem. Biophys., 364, 264-272.
[Al-Salmy 2002] Al-Salmy, H.S. Inter-strain variability in aldehyde oxidase activity in the mouse (2002), Comp. Biochem. Physiol. C, 132, 341-347.
[Kurosaki 2004] Kurosaki, M.; Terao, M.; Barzago, M.M.; Bastone, A.; Bernardinello, D.; Salmona, M.; Garattini, E. The aldehyde oxidase gene cluster in mice and rats. Aldehyde oxidase homologue 3, a novel member of the molybdo-flavoenzyme family with selective expression in the olfactory mucosa (2004), J. Biol. Chem., 279, 50482-50498.
[Vila 2004] Vila, R.; Kurosaki, M.; Barzago, M.M.; Kolek, M.; Bastone, A.; Colombo, L.; Salmona, M.; Terao, M.; Garattini, E. Regulation and biochemistry of mouse molybdo-flavoenzymes. The DBA/2 mouse is selectively deficient in the expression of aldehyde oxidase homologues 1 and 2 and represents a unique source for the purification and characterization of aldehyde oxidase (2004), J. Biol. Chem., 279, 8668-8683.
[Klecker 2006] Klecker, R.W.; Cysyk, R.L.; Collins, J.M. Zebularine metabolism by aldehyde oxidase in hepatic cytosol from humans, monkeys, dogs, rats, and mice: influence of sex and inhibitors (2006), Bioorg. Med. Chem., 14, 62-66.
[Yang 2005] Yang, Y.M.; Huang, D.Y.; Liu, G.F.; Zhong, J.C.; Du, K.; Li, Y.F.; Song, X.H. Effects of 2,3,7,8-tetrachlorodibenzo-p-dioxin on vitamin A metabolism in mice (2005), J. Biochem. Mol. Toxicol., 19, 327-335.
[Rivera 2005] Rivera, S.P.; Choi, H.H.; Chapman, B.; Whitekus, M.J.; Terao, M.; Garattini, E.; Hankinson, O. Identification of aldehyde oxidase 1 and aldehyde oxidase homologue 1 as dioxin-inducible genes (2005), Toxicology, 207, 401-409.
[Garattini 2008] Garattini, E.; Fratelli, M.; Terao, M. Mammalian aldehyde oxidases: genetics, evolution and biochemistry (2008), Cell. Mol. Life Sci., 65, 1019-1048.
[Weigert 2008] Weigert, J.; Neumeier, M.; Bauer, S.; Mages, W.; Schnitzbauer, A.A.; Obed, A.; Groeschl, B.; Hartmann, A.; Schaeffler, A.; Aslanidis, C.; Schoelmerich, J.; Buechler, C. Small-interference RNA-mediated knock-down of aldehyde oxidase 1 in 3T3-L1 cells impairs adipogenesis and adiponectin release (2008), FEBS Lett., 582, 2965-2972.
[Kadam 2008] Kadam, R.; Iyer, K. Isolation of liver aldehyde oxidase containing fractions from different animals and determination of kinetic parameters for benzaldehyde (2008), Indian J. Pharm. Sci., 70, 85-88.
[Schumann 2009] Schumann, S.; Terao, M.; Garattini, E.; Saggu, M.; Lendzian, F.; Hildebrandt, P.; Leimkuehler, S. Site directed mutagenesis of amino acid residues at the active site of mouse aldehyde oxidase AOX1 (2009), PLoS ONE, 4, e5348.
[Mahro 2011] Mahro, M.; Coelho, C.; Trincao, J.; Rodrigues, D.; Terao, M.; Garattini, E.; Saggu, M.; Lendzian, F.; Hildebrandt, P.; Romao, M.J.; Leimkuehler, S. Characterization and crystallization of mouse aldehyde oxidase 3: from mouse liver to Escherichia coli heterologous protein expression (2011), Drug Metab. Dispos., 39, 1939-1945.
[Coelho 2012] Coelho, C.; Mahro, M.; Trincao, J.; Carvalho, A.T.; Ramos, M.J.; Terao, M.; Garattini, E.; Leimkuehler, S.; Romao, M.J. The first mammalian aldehyde oxidase crystal structure: insights into substrate specificity (2012), J. Biol. Chem., 287, 40690-40702.
[Cerqueira 2015] Cerqueira, N.M.; Coelho, C.; Bras, N.F.; Fernandes, P.A.; Garattini, E.; Terao, M.; Romao, M.J.; Ramos, M.J. Insights into the structural determinants of substrate specificity and activity in mouse aldehyde oxidases (2015), J. Biol. Inorg. Chem., 20, 209-217.
[Mahro 2013] Mahro, M.; Bras, N.F.; Cerqueira, N.M.; Teutloff, C.; Coelho, C.; Romao, M.J.; Leimkuehler, S. Identification of crucial amino acids in mouse aldehyde oxidase 3 that determine substrate specificity (2013), PLoS ONE, 8, e82285.
[Kuecuekgoeze 2017] Kuecuekgoeze, G.; Terao, M.; Garattini, E.; Leimkuehler, S. Direct comparison of the enzymatic characteristics and superoxide production of the four aldehyde oxidase enzymes present in mouse (2017), Drug Metab. Dispos., 45, 947-955 .
[Zhang 2018] Zhang, J.W.; Xiao, W.; Gao, Z.T.; Yu, Z.T.; Zhang, J.Y.J. Metabolism of c-Met kinase inhibitors containing quinoline by aldehyde oxidase, electron donating, and steric hindrance effect (2018), Drug Metab. Dispos., 46, 1847-1855 .
[Kuecuekgoeze 2018] Kuecuekgoeze, G.; Leimkuehler, S. Direct comparison of the four aldehyde oxidase enzymes present in mouse gives insight into their substrate specificities (2018), PLoS ONE, 13, e0191819 .